Editorial: Osteoporosis, sarcopenia and muscle-bone crosstalk in COPD
Editorial: Osteoporosis, sarcopenia and muscle-bone crosstalk in COPD. Yongchang Sun, et al. Front Physiol. 2022;13:1040693. PMC9581396, F1

Schematic diagram of muscle-bone crosstalk in COPD. FNDC5/irisin is decreased, whereas IL-6, myostatin (MSTN) and RANKL/RANK are increased in skeletal muscles in COPD. Cigarette smoke extract (CSE), via enhanced p-ERK1/2, increases expression of MSTN, which further inhibits FNDC5/irisin expression through p-Smad3/PGC-1α pathway. MSTN also promotes osteoclastogenesis and osteoclast differentiation by NFATc1. Irisin upregulates sclerostin through integrin αV/β5 in the osteocytes, thereby inducing bone remodeling. RANKL activates the homologous receptor RANK on the surface of osteoclasts and osteoclast precursors, and activated RANK causes the recruitment of the adapter protein TRAF6, leading to NF-kB activation, thereby triggering the transcription of osteoclastogenic genes and bone resorption. Moreover, RANKL signaling can also lead to muscle dysfunction by upregulation of MSTN and activation of the ubiquitin-proteasome system (MuRF1 and Atrogin1) and the NF-κb pathway. OPG, the decoy receptor of RANKL, prevents osteoclast formation and bone loss. During exercise, muscle-derived IL-6 (mIL-6) acts on the IL-6 receptor of osteoblasts and increases the production of RANKL through STAT3 signaling pathway, subsequently promoting osteoclast differentiation and production of bioactive osteocalcin in osteoclasts. In turn, osteocalcin also enhances the production of mIL-6 during exercise, and promotes myoblast differentiation and proliferation.

Automatic matches of the figure's words to Homo sapiens gene names (unchecked): COPD, CS, SMAD3, MSTN, NFATC1, STAT3, JAK2
